Reaction: S-adenosyl-L-homocysteine + 5'-deoxyadenosine + a [methyl coenzyme-M reductase]-(5S)-C-methyl-L-arginine + L-methionine + Acceptor = a [methyl coenzyme-M reductase]-L-arginine + 2 S-adenosyl-L-methionine + a reduced two electron carrier
Not balanced or not checked.

The same reaction in each source database:
- MetaCyc: 2 S-adenosyl-L-methionine + a [methyl coenzyme-M reductase]-L-arginine + a reduced two electron carrier => S-adenosyl-L-homocysteine + L-methionine + 5'-deoxyadenosine + a [methyl coenzyme-M reductase]-(5S)-C-methyl-L-arginine + an oxidized electron carrier + 2 H+

Names: [methyl coenzyme M reductase]-L-arginine C-5-methyltransferase
EC numbers: 2.1.1.379 ([methyl coenzyme M reductase]-L-arginine C-5-methyltransferase)
Source identifiers: MetaCyc RXN-21081
MetaNetX MNXR192851
